SynGO synapse annotation of Rps13
GO-CAM causal activity model. Organism: Rattus norvegicus.
Rationale: 374 different proteins that copurify with a PSD fraction where identfied by LC-MS/MS. RS6_RAT was found among these proteins. For proteins coming from datasets derived from PSD (detergent-resistant synaptic junctions) preparations without defined selection / enrichment of the pre- or postsynaptic compartment we cannot assign these proteins to excitatory and/or inhibitory nor to the presynapse or / and postsynapse without further information. 13/10/2017 Pim - Listed as RS6_HUMAN in Table S1 (incorrectly restricted proteomics search settings). Experimental description: "PSD fractions were prepared from rat forebrains largely as previously described (4, 9)." p. 21004
Gene products: Rps13

Annotated activities:
1. activity of Rps13 [PMID 15020595]
   occurs in: synapse (part of forebrain) [PMID 15020595]